Pathway figure: HSPs and the DNA damage response (DDR)
Paper: Heat shock proteins and DNA repair mechanisms: an updated overview. Mayra L. Sottile, et al. Cell Stress Chaperones. 2018 May;23(3):303-315. PMC5904076, Fig. 2
Text mining of the figure suggests these Homo sapiens genes: ATRIP, H2AX, ATR, HSPB1, ATM, HSF1

Caption: HSPs and the DNA damage response (DDR). Complex processes and signaling pathways take place in the cell in response to DNA single-strand breaks (SSBs) and double strand breaks (DSBs). SSBs are detected by RPA and DSBs by the MRN complex (MRE11-RAD50-NBS1). RPA and MRN mediate the recruitment of ATM and ATR, respectively. ATR is bound by the ATR-interacting protein (ATRIP), which interacts with RPA. Both ATM and ATR can phosphorylate (P) the histone variant H2AX on Ser139 (γH2AX) in the damaged DNA region. p53-binding protein 1 (53BP1) participates in the nuclear foci organization, promotes ATM activation, and facilitates the phosphorylation of specific substrates by ATM. The DNA damage signaling cascade continues with the phosphorylation of the cell cycle checkpoint kinases CHK1 and CHK2, which activate the downstream effectors: the tumor suppressor protein p53 or the CDC25 protein phosphatase. As a result, cell cycle progression is interrupted to allow DNA repair, senescence, or, in cases where DNA damage is too severe, apoptosis. The solid arrows show the DDR activation pathway. The dotted lines indicate the relationship between DDR and HSPs
